Curated chemical-gene interactions, Comparative Toxicogenomics Database
Organism: Sus scrofa

Interactions in context:
- CYP7A1 protein results in increased metabolism of the compound (PMID 10882719)

Compound: 25-hydroxycholesterol (MeSH C007997)
